Organism: Mammalia
Source: CORUM
Purification: coimmunoprecipitation;  far western blotting
Reference: PMID 16920918

Subunits (3):
- SNAP23: Synaptosomal-associated protein 23
- STX4: Syntaxin-4
- Vamp2: Vesicle-associated membrane protein 2

Complex: SNARE complex (STX4, SNAP23, VAMP2)
SNARE (N-ethylmaleimide-sensitive factor attachment protein receptor) complexes are responsible for membrane fusion in the secretory pathway.
Functions: vesicle fusion; exocytosis
